2 reactions in ModelSEED biochemistry, ordered through shared intermediates.

1. PPi + AMP <=> PRPP + Adenine
  AMP:diphosphate phospho-D-ribosyltransferase, rxn00139; EC 2.4.2.7, 2.4.2.8; dG'0 3.4 +/- 0.7 kcal/mol (openTECR)
2. Phosphate + Adenosine <=> Adenine + Ribose 1-phosphate
  Adenosine:phosphate alpha-D-ribosyltransferase, rxn01138; EC 2.4.2.1; dG'0 1.7 +/- 0.9 kcal/mol (openTECR)

These steps belong to the MetaCyc pathway adenine and adenosine salvage I.
Classes: Adenine and Adenosine Salvage; Purine Nucleotide Salvage; Purine Nucleotide Biosynthesis; Nucleoside and Nucleotide Biosynthesis; Degradation/Utilization/Assimilation
Contained in: superpathway of purine nucleotide salvage